A KEGG ortholog group

Functional classification
* KEGG Orthology (KO) > Brite Hierarchies > Protein families: genetic information processing > Transcription machinery
* Transcription machinery > Eukaryotic type > RNA polymerase II system > Mediator complex > Middle

Name of this ortholog: mediator of RNA polymerase II transcription subunit 7
KEGG ortholog K15148
Symbol: MED7

Genes in model organisms
* Homo sapiens (human): MED7
* Mus musculus (house mouse): Med7
* Drosophila melanogaster (fruit fly): MED7
* Caenorhabditis elegans (nematode): let-49
* Saccharomyces cerevisiae (budding yeast): MED7
* Arabidopsis thaliana (thale cress): AT5G03220, AT5G03500
* Rattus norvegicus (rat): Med7
* Danio rerio (zebrafish): med7
* Schizosaccharomyces pombe (fission yeast): med7
* Oryza sativa japonica (Japanese rice): 4337290

References
* Nair D et al. Mediator and TFIIH govern carboxyl-terminal domain-dependent transcription in yeast extracts. J Biol Chem 280:33739-48 (2005) doi:10.1074/jbc.M506067200
